Pathway figure: Redox regulation of TGFB/Smad signaling during endothelial-to-mesenchymal transition (EndMT)
Paper: EndMT in vascular cognitive impairment and dementia: mechanisms, evidence gaps, and therapeutic opportunities. Juhyun Song, et al. Mol Med. 2026;32(NA). PMC13285285, F1
Automatic matches of the figure's words to Homo sapiens gene names (unchecked): TGFBR2, NOX4, SMAD2, SMAD3, SMAD4, ACTA2, COL1A1, FN1, VIM

Caption: Redox regulation of TGF-β/Smad signaling during endothelial-to-mesenchymal transition (EndMT). Detailed schematic illustrating how redox signaling modulates transforming growth factor-β (TGF-β)/Smad–dependent transcriptional programs during endothelial-to-mesenchymal transition (EndMT). ① Oxidative stress generated by reactive oxygen species (ROS), including hydrogen peroxide (H₂O₂) and superoxide (O₂⁻), promotes activation of latent TGF-β through extracellular matrix (ECM) remodeling and enhances receptor signaling via oxidation of redox-sensitive cysteine residues within receptor-associated signaling components. ② NADPH oxidase 4 (NOX4)–derived ROS amplifies TGF-β receptor (TGFBR2/ALK5) signaling, leading to phosphorylation and activation of Smad2/3 and formation of the Smad2/3–Smad4 transcriptional complex. In addition to phosphorylation-dependent activation, cysteine oxidation of Smad3 (e.g., Cys64-SOH) modulates nuclear trafficking and transcriptional selectivity, thereby influencing EndMT gene expression. ③ Crosstalk with mitochondrial ROS (mtROS) production and nitric oxide (NO)–cyclic guanosine monophosphate/protein kinase G (cGMP/PKG) signaling provides additional layers of redox control that can restrain or redirect profibrotic transcriptional outputs. ④ Epigenetic mechanisms, including histone deacetylase–dependent chromatin remodeling and ubiquitination pathways, stabilize transcriptional reprogramming and promote expression of EndMT-associated genes such as ACTA2/α-SMA, FN1, COL1A1, and VIM. ⑤ The Keap1–Nrf2 antioxidant feedback loop counterbalances excessive ROS by inducing antioxidant responses, thereby limiting maladaptive EndMT progression. Together, these redox-sensitive signaling events integrate extracellular stress cues with intracellular transcriptional and epigenetic regulation to drive endothelial plasticity, extracellular matrix remodeling, migration, fibrosis, and partial EndMT phenotypes. EndMT, endothelial-to-mesenchymal transition; TGF-β, transforming growth factor-beta; TGFBR2, transforming growth factor-beta receptor type 2; ALK5 (TGFBR1), activin receptor-like kinase 5; ROS, reactive oxygen species; H₂O₂, hydrogen peroxide; O₂⁻, superoxide anion; NOX4, NADPH oxidase 4; Smad, small mothers against decapentaplegic proteins; ECM, extracellular matrix; mtROS, mitochondrial reactive oxygen species; NO, nitric oxide; cGMP, cyclic guanosine monophosphate; PKG, protein kinase G; Keap1, Kelch-like ECH-associated protein 1; Nrf2, nuclear factor erythroid 2–related factor 2; HDAC, histone deacetylase; ACTA2/α-SMA, alpha-smooth muscle actin; FN1, fibronectin 1; COL1A1, collagen type I alpha 1 chain; VIM, vimentin
